Causal activity model. Organism: Danio rerio.

1. DNA-binding transcription factor activity, RNA polymerase II-specific, enabled by smc3 [PMID 29084713]
   part of: regulation of transcription by RNA polymerase II (input gja1b) [PMID 29084713]
   directly positively regulates (+) step 2 (gja1b activity) [PMID 29084713]

2. activity of gja1b [PMID 29084713]
   is causally upstream of or within fin regeneration [PMID 29084713]

Gene products: gja1b, smc3

Model: regulation of transcription of gja1b enabled by smc3 Dre